Automatic matches of the figure's words to Homo sapiens gene names (unchecked): FAS, FADD, BID, BAX

Caption: The extrinsic and intrinsic apoptotic pathways. The activation of the extrinsic pathway is initiated by the binding of ligands to receptors located on the plasma membrane. Upon activation of these receptors, the death-inducing signaling complex (DISC), composed of Fas-associated protein with death domain (FADD) and caspase-8, is formed, activating caspase-8. Active caspase-8 then cleaves caspase-3, which cleaves downstream substrates, culminating in apoptosis. DNA damage activates the intrinsic pathway, leading to the activation of BH3-only proteins and allowing the oligomerization of BAX and BAK and the release of cytochrome c (Cyt c) from the mitochondria, following the mitochondria outer membrane permeabilization (MOMP). Cytosolic Cyt c forms a complex with apoptotic peptidase activating factor 1 (APAF-1) and caspase-9 called the apoptosome, resulting in the activation of caspase-9, caspase-3, and apoptosis. DNA damage can also induce PIDDosome assembly, a complex comprised of p53-induced protein with a death domain (PIDD), RIP-associated ICH-1/CAD-3 homologous protein with a death domain (RAIDD), and caspase-2, resulting in caspase-2 activation. Once activated, caspase-2 cleaves the pro-apoptotic protein BID to tBID, inducing MOMP and apoptosis. Alternatively, the activation of caspase-8 by extrinsic signals can engage the activation of the intrinsic pathway by cleavage of BID.
Paper: Lethal and Non-Lethal Functions of Caspases in the DNA Damage Response. Karla E. Lopez, et al. Cells. 2022 Jun;11(12):1887. PMC9221191, F2
Pathway figure: Lethal and Non-Lethal Functions of Caspases in the DNA Damage Response
